Sdc1 (MGI:MGI:1349162)
GO-CAM causal activity model. Organism: Mus musculus.

Annotated activities:
- Sdc1 acts causally upstream of or within canonical Wnt signaling pathway [mutant phenotype: PMID 14681683]
- Sdc1 has protein binding [physical interaction: PMID 8769660]
Other statements:
- Sdc1 (located in cell surface) [direct assay: PMID 15381701]
- Sdc1 (located in external side of plasma membrane) [direct assay: PMID 18762567]